Pathway: coenzyme A biosynthesis
Organism: Clostridium botulinum (strain Okra / Type B1)

Class: Cofactor biosynthesis

Sub-pathway: CoA from (R)-pantothenate
Step 1 of 5: Type III pantothenate kinase, gene coaX (CLD_0968), UniProt B1IGY0, EC 2.7.1.33
  (R)-pantothenate + ATP = (R)-4'-phosphopantothenate + ADP + H(+) [RHEA:16373]
  Cofactors: NH4(+), K(+)
  Location: Cytoplasm
  Function: Catalyzes the phosphorylation of pantothenate (Pan), the first step in CoA biosynthesis.
  Evidence for the pathway: by sequence model
Step 4 of 5: Phosphopantetheine adenylyltransferase, gene coaD (CLD_2144), UniProt B1IIK4, EC 2.7.7.3
  (R)-4'-phosphopantetheine + ATP + H(+) = 3'-dephospho-CoA + diphosphate [RHEA:19801]
  Cofactors: Mg(2+)
  Location: Cytoplasm
  Evidence for the pathway: by sequence model
